Reaction: NADP(+) + (R)-3-Hydroxyhexanoyl-[acyl-carrier protein] = 3-Oxohexanoyl-[acyl-carrier protein] + NADPH
Not balanced or not checked.
Compounds:
- NADP(+) (MNXM5; chebi:58349), C21H25N7O17P3, charge -3, SMILES NC(=O)C1=CC=C[N+]([C@@H]2O[C@H](COP(=O)([O-])OP(=O)([O-])OC[C@H]3O[C@@H](N4C=NC5=C4N=CN=C5N)[C@H](OP(=O)([O-])[O-])[C@@H]3O)[C@@H](O)[C@H]2O)=C1
- (R)-3-Hydroxyhexanoyl-[acyl-carrier protein] (MNXM733048; biggM:3hhexACP), C17H31N2O9PS*, charge -1, SMILES [*]OP(=O)([O-])OCC(C)(C)C(O)C(=O)NCCC(=O)NCCSC(=O)CC(O)CCC
- 3-Oxohexanoyl-[acyl-carrier protein] (MNXM728604; biggM:3ohexACP), C17H29N2O9PS*, charge -1, SMILES [*]OP(=O)([O-])OCC(C)(C)C(O)C(=O)NCCC(=O)NCCSC(=O)CC(=O)CCC
- NADPH (MNXM738702; chebi:57783), C21H26N7O17P3, charge -4, SMILES NC(=O)C1=CN([C@@H]2O[C@H](COP(=O)([O-])OP(=O)([O-])OC[C@H]3O[C@@H](N4C=NC5=C4N=CN=C5N)[C@H](OP(=O)([O-])[O-])[C@@H]3O)[C@@H](O)[C@H]2O)C=CC1

The same reaction in each source database:
- BiGG: (R)-3-Hydroxyhexanoyl-[acyl-carrier protein] + Nicotinamide adenine dinucleotide phosphate = 3-Oxohexanoyl-[acyl-carrier protein] + H+ + Nicotinamide adenine dinucleotide phosphate - reduced
- BiGG: Nicotinamide adenine dinucleotide phosphate + (R)-3-Hydroxyhexanoyl-[acyl-carrier protein] = H+ + Nicotinamide adenine dinucleotide phosphate - reduced + 3-Oxohexanoyl-[acyl-carrier protein]

Names: 3-oxoacyl-[acyl-carrier-protein] reductase (n-C6:0); 3-oxoacyl-[acyl-carrier-protein] reductase (C6:0 forming)(mitochondrial); 3-oxoacyl-[acyl-carrier-protein] reductase; fatty-acid synthase system; fatty-acyl-CoA synthase system
EC numbers: 1.1.1.100 (3-oxoacyl-[acyl-carrier-protein] reductase); 2.3.1.-; 2.3.1.85 (fatty-acid synthase system); 2.3.1.86 (fatty-acyl-CoA synthase system)
Source identifiers: BiGG 3OAR60, BiGG 3OAR60_1, BiGG 3OAR60_m
MetaNetX MNXR152674
